Signaling diagram for AC5 mediating cardiac stress and longevity
Adenylyl cyclase type 5 in cardiac disease, metabolism, and aging. Stephen F. Vatner, et al. Am J Physiol Heart Circ Physiol. 2013 Jul 1;305(1):H1-H8. PMC3727099, Fig. 2

Signaling diagram for AC5 mediating cardiac stress and longevity. Left: cardiac dysfunction: signaling diagram for AC5 regulation of MnSOD transcriptionally through the sirtuin 1/forkhead box O3a (SIRT1/FoxO3a) pathway is shown. Imbalance between reactive oxygen species production and the intracellular antioxidant system results in the intolerance of AC5-Tg to stress (). Right: longevity: disruption of AC5 activates the Raf/MEK/ERK signaling pathway. The activation of ERK activates antioxidative stress and cell survival mechanism, which leads to longevity in AC5-KO mice (). Arrows indicate the direction of signaling. Figures used are modified with permission from Lai et al. () and Yan et al. ().

Text mining of the figure suggests these Homo sapiens genes: PRKACB, PRKAR1B, MAPK3, PRKAR2B, PRKACA, ADCY5, SIRT1, MAPK1, PRKACG, EIF2AK3, RAF1, MAP2K2, PRKAR1A, PRKAR2A, MAP2K1
